pexerelgon
Type: synthetic organic

Targets:
1. RXFP1 [RXFP1] (agonist; pEC50 7.8; human; PMID 38502782)
2. RXFP1 [Rxfp1] (agonist; pEC50 6.3; mouse; PMID 38502782)
3. RXFP1 [Rxfp1] (agonist; pEC50 5.3; rat; PMID 38502782)